hsa-miR-6870-5p
Mus musculus, miRTarBase

Content: experimentally tested microRNA to target interactions; genes are those of the organism named

Weak evidence from HITS-CLIP聽, PMID 24038734 (2):
- Ago2 (argonaute RISC catalytic subunit 2)
- Hhip (Hedgehog-interacting protein)
